MNXR133437: polyamine oxidase (propane-1,3-diamine-forming)

Reaction: N-Acetyl-1,3-diaminopropane (MNXM168424) + 4-aminobutanal (MNXM422) + H2O2 (MNXM732620) = N(1)-acetylspermidine (MNXM501) + O2 (MNXM735438) + H2O (WATER)
Not balanced or not checked.
EC numbers: 1.5.3.14 (polyamine oxidase (propane-1,3-diamine-forming))

The same reaction in each source database:
- SABIO-RK 7734: H2O + O2 + N1-Acetylspermidine = H2O2 + 4-Aminobutanal + N-Acetyl-1,3-diaminopropane
